Toll-Like Receptors in Neuroimmune Diseases: Therapeutic Targets and Problems
Role of Toll-Like Receptors in Neuroimmune Diseases: Therapeutic Targets and Problems. Haixia Li, et al. Front Immunol. 2021;12:777606. PMC8591135, F3

Antagonists of TLRs signaling pathways. Many antagonists have been developed against TLRs. Phloretin is an inhibitor of TLR2/1, OPN-305 and AP177 block TLR2 signaling. C16H15NO4 inhibits the TLR2/1 and TLR2/6 signaling pathway. TAK-242 and NI 0101 disrupt the interactions of TLR4 with its adaptor molecules TIR domain-containing adaptor protein(TIRAP). IMO-8503, CPG-52364, IMO-8503, IMO−8400, IMO−3100 and IRS 661 are the antagonists of TLR7, 8, 9. TAC5 effectively inhibits TLR3, TLR7, TLR8 and TLR9 signaling pathways to prevent the production of inflammatory factors. ST2825 and RDP58 inhibit myeloid differentiation primary response 88(MyD88)dimerization, interfering with recruitment downstream molecules. PF-06650833, BAY1834845, BAY1830839, CA-4948 and MBS-986126 are antagonists of IRAK4 and effectively block its follow-up effect. HS-243 exquisite selectively inhibits IRAK-1/4. ML120B, PS-1145 and PHA-408 are the inhibitors of IKK-β. MG132 and BAY117082 inhibit nuclear factor-kappa B (NF-κB) so that inflammatory response cannot be activated.

Automatic matches of the figure's words to Homo sapiens gene names (unchecked): TLR2, TLR1, MYD88, IRAK4, IRAK1, TRAF6, TLR6, TLR4, TRAF3, IRF3, TLR3, TLR7, TLR8, TLR9
